Class: protein

Ligands:
1. CT-179 (inhibitor, inhibition; human; PMID 39904981)
2. [this target] inhibitor B01 (inhibitor, inhibition; human; PMID 40763665)

Target: oligodendrocyte transcription factor 2
Family: Basic helix-loop-helix (BHLH) TFs
Genes: human OLIG2; mouse Olig2; rat Olig2